Curated chemical-gene interactions, Comparative Toxicogenomics Database
Organism: Homo sapiens

Effects on cell and tissue processes:
- the compound results in decreased cell population proliferation, in Pancreas, Cell Line, Tumor (PMID 11390017)

Compound: JV 1-38 (MeSH C411623)
